Caption: KEGG Flavonoid Biosynthesis Pathway (gmx00941) showing the mapped DEGs from PI 561310 at 10-DPI. Pink boxes represent the presence of mapped upregulated genes. Yellow highlighting specifies reaction flow in which phenylpropanoid biosynthesis product coumaroyl-CoA is used to produce the flavanones liquiritigenin and naringenin, which will then be used to produce key isoflavone compounds
Paper: Dynamic transcriptomic responses to soybean cyst nematode infection in soybean genotypes with contrasting resistance profiles. Nour Nissan, et al. Front Plant Sci. 2025;16(NA). PMC12408572, F4
Pathway figure: KEGG Flavonoid Biosynthesis Pathway (gmx00941) showing the mapped DEGs from PI 561310 at 10-DPI
